Pyruvate metabolism in Methanosarcina acetivorans C2A
Subsystem of OptFlux repository model iVS941, a genome-scale metabolic model of Methanosarcina acetivorans C2A. It holds 7 reactions and 8 genes.
The model file names no subsystems; reactions are grouped by the subsystem or pathway that their identifiers have in BiGG, VMH, KEGG or MetaCyc, so a group may be only a fragment of its pathway.

1. acetate kinase, EC 2.7.2.1, 2.7.2.15
   Acetate + ATP ⇌ Acetyl phosphate + ADP  (cytosol)
   Genes: MA_RS18805 [MA3606]

2. phosphotransacetylase, EC 2.3.1.8
   Acetyl CoA + Phosphate ⇌ Acetyl phosphate + CoA  (cytosol)
   Genes: pta [MA3607]

3. R Lactate ferricytochrome c 2 oxidoreductase
   R Lactate + 2 Ferricytochrome c ⇌ Pyruvate + 2 Ferrocytochrome c  (cytosol)
   Genes: MA_RS24165 [MA4631]

4. pyruvate decarboxylase, EC 4.1.1.1
   H + Pyruvate → Acetaldehyde + CO2  (cytosol)
   Genes: MA_RS03115 [MA0594]

5. Pyruvaldehyde NAD oxidoreductase;
   Methylglyoxal + NAD+ + H2O ⇌ Pyruvate + Nicotinamide adenine dinucleotide reduced + H  (cytosol)
   Genes: MA_RS01185 [MA0220] or MA_RS22850 [MA4369]

6. S Malate NADP oxidoreductase oxaloacetate decarboxylating
   L Malate + NAD+ ⇌ Pyruvate + CO2 + Nicotinamide adenine dinucleotide reduced  (cytosol)
   Genes: MA_RS05230 [MA1002]

7. L serine ammonia lyase
   Pyruvate + CO2 ⇌ 2 Hydroxyethylenedicarboxylate  (cytosol)
   Genes: MA_RS01315 [MA0246]

Genes: MA_RS18805, pta, MA_RS03115, MA_RS24165, MA_RS01185, MA_RS22850, MA_RS05230, MA_RS01315